Relations of Homo sapiens MAP6 in Comparative Toxicogenomics Database, through Pathway Commons
This database curates links between chemicals and genes. Its gene-to-gene pairs are inferred by rule, often only because both genes are linked to the same chemical, so the cited papers may not show a direct effect.

MAP6 has its expression controlled by NOG [PMID 27188386].
MAP6 is affected by 2,3,7,8-tetrachlorodibenzodioxine [PMID 27913140]; Aflatoxin B2 alpha [PMID 30157460]; N(alpha)-methyl-L-tryptophan [PMID 31054353]; all-trans-retinoic acid [PMID 21934132]; antimycin A [PMID 33512557]; aristolochic acid A [PMID 33212167]; azoxystrobin [PMID 33512557]; belinostat [PMID 26272509, 27188386]; benzo[a]pyrene [PMID 22316170, 27901495]; bis(2-ethylhexyl) phthalate [PMID 31163220]; deguelin [PMID 33512557]; dorsomorphin [PMID 27188386]; doxorubicin [PMID 29803840]; fenpyroximate [PMID 33512557]; lead(0) [PMID 19921347]; mercury dibromide [PMID 27188386]; methylmercury chloride [PMID 28001369]; nickel atom [PMID 24768652, 25583101]; p-chloromercuribenzoic acid [PMID 26272509, 27188386]; panobinostat [PMID 26272509, 27188386]; phenylmercury acetate [PMID 26272509, 27188386]; picoxystrobin [PMID 33512557]; propanal [PMID 26079696]; pyrimidifen [PMID 33512557]; silicon dioxide [PMID 25895662].
MAP6 is affected by sodium arsenite [PMID 34032870, 37682722]; sunitinib [PMID 31533062]; tebufenpyrad [PMID 33512557]; thifluzamide [PMID 33512557]; trichostatin A [PMID 24935251, 26272509, 27188386]; triclosan [PMID 30510588]; valproic acid [PMID 23179753, 24383497, 25192806, 26272509, 27188386, 28001369]; vorinostat [PMID 27188386].